# Cytochrome c oxidase subunit 5A, mitochondrial (gene COX5A, UniProt P20674, HMDBP03108, locus 15q24.1); also called Cytochrome c oxidase polypeptide Va

Organism: Homo sapiens
Location: Mitochondrion inner membrane
General function: Involved in cytochrome-c oxidase activity
Specific function: This is the heme A-containing chain of cytochrome c oxidase, the terminal oxidase in mitochondrial electron transport
Domains: COX5A (PF02284)

## Associated metabolites
Heme; alpha-D-Glucose 1,6-bisphosphate; Cholic acid (PMID 10592235); (2E)-Hexadecenoyl-CoA

## Gene Ontology
Function: heme-copper terminal oxidase activity; cytochrome-c oxidase activity; catalytic activity; oxidoreductase activity

## References
PMID 15489334, PMID 8313870, PMID 16572171, PMID 7498159, PMID 2853101, PMID 18197981